enabled by CPX-2147 Scer
Organism: Saccharomyces cerevisiae S288C
Type: Gene Ontology causal activity model

Activities:
1. RNA endonuclease activity, enabled by CPX-2147 [PMID 9323131]
   input: HAC1 [PMID 9323131]
   occurs in: mitochondrial intermembrane space [PMID 35294718]
   part of: mitochondrial unfolded protein response (input HAC1) [PMID 35294718]

Gene products: CPX-2147, HAC1